Organism: Rattus norvegicus
Source: CORUM 5.0

Subunits:
- Cdh2
- Ctnnb1
- Gria4

Complex: Cdh2-Ctnnb1-Gria4 complex